Snhg17 (MGI:MGI:1915358)
Organism: Mus musculus
Type: Gene Ontology causal activity model

Annotated activities:
- Snhg17 acts causally upstream of or within response to wounding [expression pattern: PMID 24917243]
- Snhg17 has no recorded molecular function [no data found: GO_REF:0000015]